EC 1.14.11.47: [50S ribosomal protein L16]-arginine 3-hydroxylase (BRENDA)
Reaction: [50S ribosomal protein L16]-L-Arg81 + 2-oxoglutarate + O2 = [50S ribosomal protein L16]-(3R)-3-hydroxy-L-Arg81 + succinate + CO2
Class: Oxidoreductases > Acting on paired donors, with incorporation or reduction of molecular oxygen > With 2-oxoglutarate as one donor, and incorporation of one atom of oxygen into each donor
Synonyms: 50S ribosomal protein L16 arginine hydroxylase, ycfD

Protein:
- Rhodothermus marinus, Rhodothermus marinus DSM 4252 [Sekirnik 2018]
- roxA (P27431); Escherichia coli [Van Staalduinen 2014, Ge 2012, Chowdhury 2014, van Staalduinen 2014]

Natural substrates and products:
- [50S ribosomal protein L16]-L-Arg81 + 2-oxoglutarate + O2 -> [50S ribosomal protein L16]-(3R)-3-hydroxy-L-Arg81 + succinate + CO2; Escherichia coli [van Staalduinen 2014]

Substrates and products:
- binding of 2-oxoglutarate to isoform YcfD occurs in an exothermic manner, dissociation constant is 55.6 microM. Residues S116 and R140 are involved in binding; Escherichia coli [Van Staalduinen 2014]
- enzyme displays a temperature-dependent variation in uL16 hydroxylation. Dioxygen availability can be a limiting factor for ycfD catalysis at high temperatures, consistent with incomplete uL16 hydroxylation observed; Rhodothermus marinus, Rhodothermus marinus DSM 4252 [Sekirnik 2018]
- of the tested peptides, six or more residues are required for efficient hydroxylation. Hydroxylation is ablated when the C-terminus is extended to more closely resemble a protein. Hydroxylation occurs with incorporation of more than 90% 18O from 18O2 and occurs at C-3 of arginine leaing to a stereochemistry of the hydroxylated arginine of 2S,3R; Escherichia coli [Ge 2012]
- [50S ribosomal cyclic peptide 6KKPAEVRMGKGKG88-linker]-L-Arg82 + 2-oxoglutarate + O2 -> [50S ribosomal cyclic peptide 6KKPAEVRMGKGKG88-linker]-(3R)-3-hydroxy-L-Arg82 + succinate + CO2; Rhodothermus marinus, Rhodothermus marinus DSM 4252 [Sekirnik 2018]
- [50S ribosomal peptide KPVTKKPAEVRMGKGKGSVE-NH2]-L-Arg + 2-oxoglutarate + O2 -> [50S ribosomal peptide KPVTKKPAEVRMGKGKGSVE-NH2]-(3R)-3-hydroxy-L-Arg + succinate + CO2; Rhodothermus marinus, Rhodothermus marinus DSM 4252 [Sekirnik 2018]
- [50S ribosomal protein L16]-L-Arg81 + 2-oxoglutarate + O2 -> [50S ribosomal protein L16]-(3R)-3-hydroxy-L-Arg81 + succinate + CO2 (product: more than 95% hydoxylation, residue Arg81 is the only residue observed to be hydroxylated); Escherichia coli [Ge 2012]
- [50S ribosomal protein L16]-L-Arg82 + 2-oxoglutarate + O2 -> [50S ribosomal protein L16]-(3R)-3-hydroxy-L-Arg82 + succinate + CO2; Rhodothermus marinus, Rhodothermus marinus DSM 4252 [Sekirnik 2018]
- AVSEATIR + 2-oxoglutarate + O2 -> [AVSEATIR]-(3R)-3-hydroxy-L-Arg8 + succinate + CO2; Escherichia coli [Ge 2012]
- KPITEKPLAVRMGKGKGNVE + 2-oxoglutarate + O2 -> [KPITEKPLAVRMGKGKGNVE]-(3R)-3-hydroxy-L-Arg11 + succinate + CO2 (peptide derived from 50S ribosomal protein L16); Escherichia coli [Ge 2012]
- RLLPAVSEATIRRL + 2-oxoglutarate + O2 -> [RLLPAVSEATIRRL]-(3R)-3-hydroxy-L-Arg12 + succinate + CO2 (product: modification occurs at the arginine at the -3 position relative to the C-terminus); Escherichia coli [Ge 2012]

Metals and ions:
- Iron (Fe(II)-coordinating triad consists of H133, D135, H196. Km value at 37°C is 0.0146 mM); Rhodothermus marinus [Sekirnik 2018]

KM:
- 0.071 mM for 2-oxoglutarate (pH 7.5, 37°C); Rhodothermus marinus [Sekirnik 2018]
- 0.075 mM for [50S ribosomal cyclic peptide 6KKPAEVRMGKGKG88-linker]-L-Arg82 (pH 7.5, 37°C); Rhodothermus marinus [Sekirnik 2018]
- 0.1 mM for O2 (pH 7.5, 37°C); Rhodothermus marinus [Sekirnik 2018]
- 0.208 mM for [50S ribosomal peptide KPVTKKPAEVRMGKGKGSVE-NH2]-L-Arg (pH 7.5, 37°C); Rhodothermus marinus [Sekirnik 2018]

kcat:
- 0.47 s-1 for [50S ribosomal cyclic peptide 6KKPAEVRMGKGKG88-linker]-L-Arg82 (pH 7.5, 37°C); Rhodothermus marinus [Sekirnik 2018]
- 0.5 s-1 for [50S ribosomal peptide KPVTKKPAEVRMGKGKGSVE-NH2]-L-Arg (pH 7.5, 37°C); Rhodothermus marinus [Sekirnik 2018]

Function:
- physiological function (overexpression of L16 arginine hydroxylase YcfD inhibits cell growth signifying a toxic effect on ribosome assembly. The enzyme interacts with ribosomal protein RL-16 of the 50S subunit); Escherichia coli [Van Staalduinen 2014]
- physiological function (the enzyme plays a role in cell growth regulation); Escherichia coli [van Staalduinen 2014]

Variants:
- E146A/K147A (mutation predicted to enhance crystallizability); Escherichia coli [Van Staalduinen 2014]
- R140A (loss of binding of 2-oxoglutarate); Escherichia coli [Van Staalduinen 2014]
- S116A (loss of binding of 2-oxoglutarate); Escherichia coli [Van Staalduinen 2014]

Temperature optimum:
- 55 °C; Rhodothermus marinus [Sekirnik 2018]

Thermal stability:
- 84 °C (melting temperature); Rhodothermus marinus [Sekirnik 2018]

Crystal structure:
- mutant E146A/K147A, predicted to enhance crystallizability, to 2.7 A resolution, space group P43212 with a single protein molecule in the asymmetric unit. The N-terminal domain contains the signature DSBH or beta-barrel that is characteristic of 2OG-dependent oxygenases. The core DSBH is made up of two beta-sheets, one composed of five strands and the second one composed of three strands; Escherichia coli [Van Staalduinen 2014]
- to 2.6 A resolution. Comparison with crystal structures of human MYC-induced nuclear antigen MINA53 and nucleolar protein NO66 as well as Rhodothermus marinus YcfD. The observed modes of ribosomal oxygenases hydroxylations have probably evolved into those of other JmjC-containing hydroxylases and the histoneNepsilon-methyl lysine demethylases, both by altering the coordination position from which the ferryl-oxo reacts and by engineering the depth of substrate penetration; Escherichia coli [Chowdhury 2014]

Cloning:
- expression in Escherichia coli; Escherichia coli [Chowdhury 2014]

Names used:
- 50S ribosomal protein L16 arginine hydroxylase; Escherichia coli [Van Staalduinen 2014]
- ycfD; Escherichia coli, Rhodothermus marinus [Van Staalduinen 2014, Ge 2012, van Staalduinen 2014, Sekirnik 2018]

References:
[Van Staalduinen 2014] Van Staalduinen, L.; Novakowski, S.; Jia, Z. Structure and functional analysis of YcfD, a novel 2-oxoglutarate/Fe2+-dependent oxygenase involved in translational regulation in Escherichia coli (2014), J. Mol. Biol., 426, 1898-1910.
[Ge 2012] Ge, W.; Wolf, A.; Feng, T.; Ho, C.; Sekirnik, R.; Zayer, A.; Granatino, N.; Cockman, M.; Loenarz, C.; Loik, N.; Hardy, A.; Claridge, T.; Hamed, R.; Chowdhury, R.; Gong, L.; Robinson, C.; Trudgian, D.; Jiang, M.; MacKeen, M.; McCullagh, J.; Gordiyenko, Y.; Oxygenase-catalyzed ribosome hydroxylation occurs in prokaryotes and humans (2012), Nat. Chem. Biol., 8, 960-962.
[Chowdhury 2014] Chowdhury, R.; Sekirnik, R.; Brissett, N.; Krojer, T.; Ho, C.; Ng, S.; Clifton, I.; Ge, W.; Kershaw, N.; Fox, G.; Muniz, J.; Vollmar, M.; Phillips, C.; Pilka, E.; Kavanagh, K.; von Delft, F.; Oppermann, U.; McDonough, M.; Doherty, A.; Schofield, C. Ribosomal oxygenases are structurally conserved from prokaryotes to humans (2014), Nature, 510, 422-426.
[van Staalduinen 2014] van Staalduinen, L.M.; Jia, Z. Post-translational hydroxylation by 2OG/Fe(II)-dependent oxygenases as a novel regulatory mechanism in bacteria (2014), Front. Microbiol., 5, 798 .
[Sekirnik 2018] Sekirnik, R.; Wilkins, S.; Bush, J.; Tarhonskaya, H.; Münzel, M.; Hussein, A.; Flashman, E.; Mohammed, S.; McDonough, M.; Loenarz, C.; Schofield, C. YcfDRM is a thermophilic oxygen-dependent ribosomal protein uL16 oxygenase (2018), Extremophiles, 22, 553-562 .